PPP2R2B (Homo sapiens): relations recorded in PhosphoSitePlus

PPP2R2B has its phosphorylation controlled by CAMK2A [PMID 22583914].